Regulated operon: yjfB
Species: Bacillus subtilis 168
Database: DBTBS 4.1

Genes
Genes Synonyms Direction Genome position Function COG ID
yjfB
- 1283169..1283336

 

Operon evidence: Northern blotting (0.2 kb transcript)
Reference: Serizawa M, et al. (2004), Rivolta C, et al. (1998)
Comments: A 0.8 kb readthrough transcript was also detected.

Promoters

Binding factor Regulation Location Absolute position Binding seq.(cis-element) Experimental evidence
SigD Promoter ND 1283342..1283391 TTTCACTGTAAAATCATACAAACCCGCCGATAGGTAAGGCATAGGAGGTG Serizawa M, et al. (2004): AR NB

Terminator

Terminator sequence Absolute position Position from stop codon Free energy [kcal/mol] Downstream of
CCAGAGGCGGCCAAGAACTCCATCCTCCCGGCCGCCTTTATTGTTCACAAA
     >>>>>>>>>>>         <<<<<<<<<<<
1283126..1283156
13..43
-16.8
yjfB
